KEGG enrichment map of NOD-like receptor signaling pathway
NOD-like receptors mediate inflammatory lung injury during plateau hypoxia exposure. Haiyan Wang, et al. J Physiol Anthropol. 2020;39:32. PMC7542964, F4

Possible Homo sapiens genes, matched automatically to the figure's text: DAP, XIAP, PAM, MCU, MYC, RHOA
